# Mixed lineage kinase domain-like protein (gene MLKL, UniProt Q8NB16, HMDBP09462, locus 16q23.1)

Organism: Homo sapiens
Type: enzyme
General function: Involved in protein kinase activity
Domains: Pkinase_Tyr (PF07714)

## Associated metabolites
Adenosine triphosphate; ADP

## Gene Ontology
Function: protein kinase activity; atp binding; adenyl ribonucleotide binding; purine nucleoside binding; binding; catalytic activity; transferase activity; transferase activity, transferring phosphorus-containing groups; kinase activity; adenyl nucleotide binding; nucleoside binding
Process: phosphate metabolic process; metabolic process; protein amino acid phosphorylation; phosphorylation; cellular metabolic process; phosphorus metabolic process

## References
PMID 14702039, PMID 15489334, PMID 18669648, PMID 18691976, PMID 15616553, PMID 17344846, PMID 12471243